Pathway figure: Schematic model of the anti-inflammatory effects of IL4I1 on LPS induced-ALI
Paper: IL4I1-catalyzed tryptophan metabolites mediate the anti-inflammatory function of cytokine-primed human muscle stem cells. Muqiu Zuo, et al. Cell Death Discov. 2023;9:269. PMC10382538, F7
Candidate Homo sapiens genes, from OCR of the figure and alias matching: IFNGR1, ARNT, AHR

Caption: IL4I1 induced by IFN-γ and TNF-α catalyzes tryptophan metabolism to produce indole metabolites I3P and I3A in MuSCs, which promote TSG-6 production through activating AHR signaling pathway, and consequently alleviate ALI. Additionally, extracellular I3P can suppress the infiltration of neutrophils into damaged lungs and reduce ROS-mediated oxidative damage from neutrophils.
